small nucleolar RNA SNORD68
KEGG ortholog K27213
Symbol: SNORD68

Functional classification:
  KEGG Orthology (KO) > Brite Hierarchies > Protein families: genetic information processing > Ribosome biogenesis
  KEGG Orthology (KO) > Brite Hierarchies > RNA family > Non-coding RNAs
  Ribosome biogenesis > Related small nucleolar RNAs > Box C/D snoRNAs > SnoRNAs act as guides for 2'-O-ribose methylation
  Non-coding RNAs > Small nucleolar RNA

Genes in model organisms:
  Homo sapiens (human): 124904114, SNORD68
  Mus musculus (house mouse): Snord68
  Rattus norvegicus (rat): Snord68

References:
  Dieci G et al. Eukaryotic snoRNAs: a paradigm for gene expression flexibility. Genomics 94:83-8 (2009) PMID:19446021
